bensulide
organism not stated, Comparative Toxicogenomics Database, MeSH C001847

Bensulide results in decreased activity of protein:
- ACHE (PMID 21251949)
